HNRNPH2: pathway-derived functional interactions
Reactome functional interaction network. Organism: Homo sapiens.

HNRNPH2 acts on [catalysis, same complex, shared input] ACIN1, AQR, BCAS2, BUD13, BUD31, C9ORF78, CACTIN, CASC3, CCAR1, CCDC12, CDC40, CDC5L, CHERP, CRNKL1, CTNNBL1, CWC15, CWC22, CWC25, CWC27, DDX41, DDX42, DDX46, DHX16, DHX35, DHX38, DHX8, DNAJC8, EIF4A3, FAM32A, FAM50A, GPATCH1, GPKOW, HSPA8, ISY1, LENG1, MAGOH, MAGOHB, MFAP1, NKAP, NSRP1, PHF5A, PLRG1, PNN, PPIE, PPIG, PPIL1, PPIL2, PPIL3, PPIL4, PPP1R8, PPWD1, PRCC, PRKRIP1, PRPF18, PRPF19, PRPF38A, PUF60, RBM17, RBM22, RBM5, RBM8A, RBMX2, RNF113A, RNPS1, SAP18, SDE2, SF3A1, SF3A2, SF3A3, SF3B1, SF3B2, SF3B3, SF3B4, SF3B5, SF3B6, SLU7, SMNDC1, SNIP1, SNRPA1, SNRPB2, SNRPN, SNW1, STEEP1, SYF2, TCERG1, U2SURP, UBL5, UPF3B, WBP4, WDR70, XAB2, YJU2, ZMAT2, ZNF830.
HNRNPH2 acts on [catalysis, shared input] CWF19L2, GCFC2, TFIP11.
HNRNPH2 acts on and is acted on by [catalysis, same complex, shared input] DHX15, PQBP1, SNRPB, SNRPD1, SNRPD2, SNRPD3, SNRPE, SNRPF, SNRPG, WBP11.
HNRNPH2 is functionally linked, without direction, to [same complex, shared input] ALYREF, DDX23, DDX39B, DDX5, DHX9, EFTUD2, GTF2F1, GTF2F2, HTATSF1, IK, LSM2, LSM3, LSM4, LSM5, LSM6, LSM7, LSM8, LUC7L3, MTREX, NCBP1, NCBP2, POLR2A, POLR2B, POLR2C, POLR2D, POLR2E, POLR2F, POLR2G, POLR2H, POLR2I, POLR2J, POLR2K, POLR2L, PPIH, PRP4K, PRPF3, PRPF31, PRPF4, PRPF40A, PRPF6, PRPF8, RBM25, RBM39, RBM42, RBM7, SART1, SF1, SMU1, SNRNP200, SNRNP27, SNRNP40, SNRNP70, SNRPA, SNRPC, SNU13, SRRM1, SRRM2, SRRT, SUGP1, TXNL4A, U2AF1, U2AF1L4, U2AF2, USP39.
HNRNPH2 is functionally linked, without direction, to [same complex] CD2BP2, CLP1, CPSF1, CPSF2, CPSF3, CPSF4, CPSF6, CPSF7, CSTF1, CSTF2, CSTF2T, CSTF3, ELAVL1, ELAVL2, FIP1L1, FUS, HNRNPA0, HNRNPA1, HNRNPA2B1, HNRNPA3, HNRNPC, HNRNPD, HNRNPF, HNRNPH1, HNRNPK, HNRNPL, HNRNPM, HNRNPR, HNRNPU, HNRNPUL1, NUDT21, PABPN1, PAPOLA, PCBP1, PCBP2, PCF11, PTBP1, RBMX, SRSF1, SRSF11, SRSF2, SRSF3, SRSF4, SRSF5, SRSF6, SRSF7, SRSF9, SYMPK, WDR33, YBX1.